N-Acetylpuromycin (cpd04330) in ModelSEED biochemistry

formula C24H31N7O6, charge 0, mass 513.0; SMILES COc1ccc(CC(NC(C)=O)C(=O)NC2[C@@H](O)C(n3cnc4c(N(C)C)ncnc43)O[C@@H]2CO)cc1; InChIKey LADKVYSQIGJMFP-CKHJIVCFSA-N

KEGG C07032; MetaCyc CPD-10091

Formed in:
- S-Adenosyl-L-methionine + N-Acetyl-O-demethylpuromycin <=> S-Adenosyl-homocysteine + H+ + N-Acetylpuromycin (rxn03946, EC 2.1.1.38)
Consumed in:
- H2O + N-Acetylpuromycin <=> Acetate + Puromycin (rxn03947)